Relations of Homo sapiens CD81 in Comparative Toxicogenomics Database, through Pathway Commons
This database curates links between chemicals and genes. Its gene-to-gene pairs are inferred by rule, often only because both genes are linked to the same chemical, so the cited papers may not show a direct effect.

CD81 has its expression controlled by INS [PMID 28628672]; TP53 [PMID 19946333].
CD81 is affected by (+)-catechin [PMID 15465739]; 3-isobutyl-1-methyl-7H-xanthine [PMID 28628672]; Aflatoxin B2 alpha [PMID 30157460]; Bisphenol B [PMID 34186270]; Flavonoids analog [PMID 15465739]; N(alpha)-methyl-L-tryptophan [PMID 31054353]; Resveratrol [PMID 23557933]; acrolein [PMID 32699268]; aflatoxin B1 [PMID 27153756]; alpha-pinene [PMID 32699268]; beauvericin [PMID 32407736]; benzo[a]pyrene [PMID 27901495, 30157460]; benzo[e]pyrene [PMID 30157460]; benzoates [PMID 29472718]; bisphenol A [PMID 31601247]; bisphenol F [PMID 28628672]; cadmium atom [PMID 35301059]; cannabidiol [PMID 27932991]; chloropicrin [PMID 26352163]; cyclosporin A [PMID 20106945]; dexamethasone [PMID 28628672]; dioxygen [PMID 35179300]; doxorubicin [PMID 29385562, 29803840]; enniatin [PMID 32407736]; ethanol [PMID 28986285].
CD81 is affected by fulvestrant [PMID 31601247]; indometacin [PMID 28628672]; isotretinoin [PMID 20436886]; ivermectin [PMID 32959892]; lead(0) [PMID 28903495]; methapyrilene [PMID 30157460]; methotrexate [PMID 17400583]; ochratoxin A [PMID 29098329]; ozone [PMID 32699268]; paracetamol [PMID 22230336]; polyphenol [PMID 15465739]; potassium dichromate [PMID 23718831]; rotenone [PMID 25682864, 35544339]; sunitinib [PMID 31533062]; temozolomide [PMID 31758290]; thimerosal [PMID 27188386]; valproic acid [PMID 29154799]; volatile organic compound [PMID 32699268].